F11 (MGI:MGI:99481)
Organism: Mus musculus
Type: Gene Ontology causal activity model

Annotated activities:
- F11 acts causally upstream of or within regulation of blood coagulation [mutant phenotype: PMID 16533887]